Organism: Arabidopsis thaliana
Source: PlantGSEA

Genes (111):
AT5G10120, AT4G16920, PP2-A13, AT3G56350, MYB16, EPR1, LCR67, SAG29, AT1G60740, AT2G40460, GA3OX1, AT5G06730, BTS, GGH3, JKD, UPB1, SOM, AT5G20110, SCPL13, SESA2, SESA5, SGR5, AT3G17770, AT3G16220, UP6,
AT4G19160, HSD5, AT1G76590, AT2G05540, PDX1L4, RbcX1, AT1G47980, NAC003, AT2G29290, AT1G08230, CRU3, AT3G59930, AT2G35260, UGT73B4, HSP17.6A, CYP706A5, AT5G12900, ECS1, AT1G52870, SAUR68, BHLH101, AT5G11420, PPC2, DIN2, AT1G18460,
AT2G17880, NAC042, GASA6, HO3, ORG1, AT1G47400, ZFP4, AT2G15010, LOG1, FRO3, SESA3, UBC8, YDA, AT3G44970, ATS1, AIG1, AT1G30760, AT1G09500, WRI4, AT3G20340, AT1G76110, RPM1, AT4G21020, AT1G21920, CYP71A12,
STY46, PDF2.1, BGLU9, THA1, PER1, SESA1, SIS, AT1G18810, DML1, LOG5, AT2G21820, AAP4, SIP2, bHLH39, CcdA, AT1G29430, ADF9, ESE3, HIS1-3, PRA1.F1, ATL8, AT5G11250, AT2G41820, CYP709B2, DFR,
UGT73B5, AT2G25790, AT5G16980, BGLU45, EXPA1, MGL, OLEO1, ATCTH, MYB79, BZIP61, UGT76C2

Up regulated in ?N-YDA (Table S4 (A) PubmedID:15178800)

Gene list: BERGMANN_N-YDA_UP
Stomata are epidermal structures that modulate gas exchange between a plant and its environment. During development, stomata are specified and positioned nonrandomly by the integration of asymmetric cell divisions and intercellular signaling. The Arabidopsis mitogen-activated protein kinase kinase kinase gene, YODA, acts as part of a molecular switch controlling cell identities in the epidermis. Null mutations in YODA lead to excess stomata, whereas constitutive activation of YODA eliminated stomata. Transcriptome analysis of seedlings with altered YODA activity was used to identify potential stomatal regulatory genes. A putative transcription factor from this set was shown to regulate the developmental behavior of stomatal precursors
Authors: Liming Lai and Xijin Ge
Collection: Literature
